MZM1 (SGD:S000002901)
Organism: Saccharomyces cerevisiae S288C
Type: Gene Ontology causal activity model

Annotated activities:
- MZM1 acts in mitochondrial respiratory chain complex III assembly [mutant phenotype: PMID 21807901]
- MZM1 has protein folding chaperone [mutant phenotype: PMID 22927643]
- MZM1 has protein folding chaperone; input RIP1 [physical interaction: PMID 22927643]
Other statements:
- MZM1 (located in mitochondrial matrix) [direct assay: PMID 20404342]
- MZM1 (located in mitochondrion) [high throughput direct assay: PMID 14576278]